Relations of Homo sapiens CHKA in HumanCyc, through Pathway Commons
These relations were computed from reaction records, so a cited paper may support only one of the underlying steps.

CHKA catalyses a step that follows the step catalysed by ACHE [PMID 17007874]; BCHE [PMID 17007874]; ENPP2 [PMID 12176993, 17007874]; PLD1 [PMID 8530346, 9140189, 9582313, 9761774, 9973503, 10224668 and 5 more]; PLD2 [PMID 8530346, 9140189, 9395408, 9582313, 9761774, 9973503 and 5 more]; PLD3 [PMID 8530346, 9140189, 9761774, 9973503, 10224668, 15294978 and 3 more]; PLD4 [PMID 8530346, 9140189, 9761774, 9973503, 10224668, 15294978 and 3 more]; PLD6 [PMID 8530346, 9140189, 9761774, 17007874, 19915674]; PTDSS1 [PMID 9642289, 17007874, 19014349, 19915674]; SLC44A1 [PMID 10677542, 11068039, 11698453, 14973250, 15715662, 17007874 and 1 more]; SLC5A7 [PMID 11027560, 11068039, 12675135, 17007874, 19915674].